# glycosaminoglycan,chondroitin sulfate degradation locus of Bacteroides thetaiotaomicron (PUL0145)

Experimentally studied polysaccharide utilization locus (dbCAN-PUL).
Substrate: glycosaminoglycan,chondroitin sulfate
Direction: degradation
Organism: Bacteroides thetaiotaomicron
Genome: AE015928.1, 4269304-4322090
Loci: BT_3324-BT_3350
Evidence: enzyme activity assay
PMID: 30262663
CAZyme families: PL8|PL8_2,PL29,GH2,GH88,PL8_2
Paper: The human gut microbe Bacteroides thetaiotaomicron encodes the founding member of a novel glycosaminoglycan-degrading polysaccharide lyase family PL29. 30262663, J Biol Chem. 2018 Nov 16;293(46):17906-17916. doi: 10.1074/jbc.RA118.004510. Epub 2018 Sep 27.

Glycosaminoglycans (GAGs) and GAG-degrading enzymes have wide-ranging applications in the medical and biotechnological industries. The former are also an important nutrient source for select species of the human gut microbiota (HGM), a key player in host-microbial interactions. How GAGs are metabolized by the HGM is therefore of interest and has been extensively investigated in the model human gut microbe Bacteroides thetaiotaomicron. The presence of as-yet uncharacterized GAG-inducible genes in its genome and of related species, however, is testament to our incomplete understanding of this process. Nevertheless, it presents a potential opportunity for the discovery of additional GAG-degrading enzymes. Here, we investigated a gene of unknown function (BT_3328) from the chondroitin sulfate (CS) utilization locus of B. thetaiotaomicron NMR and UV spectroscopic assays revealed that it encodes a novel polysaccharide lyase (PL), hereafter referred to as BtCDH, reflecting its source (B. thetaiotaomicron (Bt)) and its ability to degrade the GAGs CS, dermatan sulfate (DS), and hyaluronic acid (HA). When incubated with HA, BtCDH generated a series of unsaturated HA sugars, including Delta(4,5)UA-GlcNAc, Delta(4,5)UA-GlcNAc-GlcA-GlcNac, Delta(4,5)UA-[GlcNAc-GlcA](2)-GlcNac, and Delta(4,5)UA-[GlcNAc-GlcA](3)-GlcNac, as end products and hence was classed as endo-acting. A combination of genetic and biochemical assays revealed that BtCDH localizes to the cell surface of B. thetaiotaomicron where it enables extracellular GAG degradation. BtCDH homologs were also detected in several other HGM species, and we therefore propose that it represents the founding member of a new polysaccharide lyase family (PL29). The current discovery also contributes new insights into CS metabolism by the HGM.

Genes in order:

BT_3324, 1-3045 (+): CAZyme, PL8 + PL8_2
BT_3325, 3840-5069 (-)
BT_3326, 5156-6100 (-)
BT_3327, 6128-7585 (-)
BT_3328, 7766-10372 (-): CAZyme, PL29
BT_3329, 10386-12323 (-)
BT_3330, 12362-13405 (-)
BT_3331, 13439-15157 (-): transporter, TC 8.A.46.1.3
BT_3332, 15198-18359 (-): transporter, TC 1.B.14.6.1
BT_3333, 18519-20054 (-)
BT_3334, 20354-24418 (-): signal transduction protein, Reg_prop,Reg_prop,Reg_prop,Y_Y_Y,HisKA,HATPase_c,Response_reg,HTH_18
BT_3335, 24530-25171 (+)
BT_3336, 25232-26002 (-)
BT_3337, 26021-27406 (-): transporter, TC 2.A.6.2.25
BT_3338, 27418-30633 (-): transporter, TC 2.A.6.2.22
BT_3339, 30650-31825 (-): transporter, TC 2.A.6.2.6
BT_3340, 32005-35115 (-): CAZyme, GH2
BT_3341, 35266-37194 (+)
BT_3342, 37235-38014 (+)
BT_3343, 38020-38424 (-)
BT_3344, 38730-39740 (-)
BT_3345, 39769-41808 (-)
BT_3346, 41831-44914 (-): transporter, TC 1.B.14.6.1
BT_3347, 44938-46347 (-)
BT_3348, 46952-48154 (+): CAZyme, GH88
BT_3349, 48261-49787 (+)
BT_3350, 49926-52787 (+): CAZyme, PL8_2